RhaR regulon
Rhodococcus sp. RHA1, RegPrecise 3

Biological process: Rhamnose utilization
Effector: Rhamnose
Regulator family: LacI
Regulator locus tag: RHA1_ro04084
Regulog: RhaR - Nocardiaceae
Regulator type: Transcription factor
Regulation mode: repressor
Size: 10 genes in 2 operons
Method: comparative genomics reconstruction; positions are relative to the first gene's start codon

Regulated operons:
Operon rhaR
  Sites: CGATTGAAACGGTTCATTTC at -282 (score 6.1); GGACTGAAGCGATTCAAGAG at -94 (score 5.8)
  rhaR (RHA1_ro04084): Transcriptional regulator of rhamnose utilization, LacI family
Operon rhaG-rhaJ-rhaH-rhaF-rhaM-rhaI-RHA1_ro04091-rhaEW-rhaB
  Sites: CTCTTGAATCGCTTCAGTCC at -218 (score 5.8); GAAATGAACCGTTTCAATCG at -30 (score 6.1)
  rhaG (RHA1_ro04085): L-rhamnose ABC transporter, duplicated ATP-binding component
  rhaJ (RHA1_ro04086): L-rhamnose ABC transporter, permease component 2
  rhaH (RHA1_ro04087): L-rhamnose ABC transporter, permease component 1
  rhaF (RHA1_ro04088): L-rhamnose ABC transporter, periplasmic rhamnose-binding protein
  rhaM (RHA1_ro04089): L-rhamnose mutarotase
  rhaI (RHA1_ro04090): Predicted L-rhamnose isomerase RhaI (EC 5.3.1.14)
  RHA1_ro04091: putative L-arabinose isomerase
  rhaEW (RHA1_ro04092): Predicted rhamnulose-1-phosphate aldolase (EC 4.1.2.19) / Predicted lactaldehyde dehydrogenase (EC 1.2.1.22)
  rhaB (RHA1_ro04093): Rhamnulokinase (EC 2.7.1.5)
